Aspartate-semialdehyde dehydrogenase (asd, b3433, UniProt P0A9Q9); also called ASA dehydrogenase, ASADH

Organism: Escherichia coli K-12 MG1655
EC: 1.2.1.11
General function: Involved in aspartate-semialdehyde dehydrogenase activity
Specific function: L-aspartate 4-semialdehyde + phosphate + NADP(+) = L-4-aspartyl phosphate + NADPH

Pathways:
Lysine biosynthesis (PW000771); Secondary Metabolites: threonine biosynthesis from aspartate (PW000976); threonine biosynthesis (PW000817); Cysteine and methionine metabolism (ec00270); Glycine, serine and threonine metabolism (ec00260); Lysine biosynthesis (ec00300); Metabolic pathways (eco01100); Microbial metabolism in diverse environments (ec01120); Monobactam biosynthesis (eco00261)

Metabolites:
Hydrogen ion; Inorganic phosphate; L-Aspartate-semialdehyde; L-Aspartyl-4-phosphate; NADP; NADPH; Phosphate

Gene Ontology:
Component: cell part; cytoplasm; intracellular part
Function: aspartate-semialdehyde dehydrogenase activity; binding; catalytic activity; NAD or NADH binding; NADP or NADPH binding; nucleotide binding; oxidoreductase activity; oxidoreductase activity, acting on the aldehyde or oxo group of donors; oxidoreductase activity, acting on the aldehyde or oxo group of donors, NAD or NADP as acceptor; protein binding; protein dimerization activity
Process: aspartate family amino acid metabolic process; cellular amino acid and derivative metabolic process; cellular amino acid biosynthetic process; cellular amino acid metabolic process; cellular metabolic process; lysine biosynthetic process; lysine biosynthetic process via diaminopimelate; lysine metabolic process; metabolic process; oxidation reduction

References:
PMID 14726201, PMID 9278503, PMID 10369777, PMID 16738553, PMID 6143662, PMID 1350921, PMID 9298646